acenaphthene
organism not stated, Comparative Toxicogenomics Database, MeSH C042552

Acenaphthene analog binds to protein:
- OPRK1 (PMID 1846919)
